Pathway: L-rhamnose degradation
Organism: Salmonella schwarzengrund (strain CVM19633)

Class: Carbohydrate degradation

Sub-pathway: glycerone phosphate from L-rhamnose
Step 1 of 3: L-rhamnose isomerase, gene rhaA (SeSA_A4260), UniProt B4TPQ7, EC 5.3.1.14
  L-rhamnopyranose = L-rhamnulose [RHEA:23160]
  Cofactors: Mn(2+)
  Location: Cytoplasm
  Evidence for the pathway: by sequence model
Step 2 of 3: Rhamnulokinase, gene rhaB (SeSA_A4261), UniProt B4TPQ8, EC 2.7.1.5
  L-rhamnulose + ATP = L-rhamnulose 1-phosphate + ADP + H(+) [RHEA:20117]
  Cofactors: Mg(2+)
  Function: Involved in the catabolism of L-rhamnose (6-deoxy-L-mannose). Catalyzes the transfer of the gamma-phosphate group from ATP to the 1-hydroxyl group of L-rhamnulose to yield L-rhamnulose 1-phosphate.
  Evidence for the pathway: by sequence model
Step 3 of 3: Rhamnulose-1-phosphate aldolase, gene rhaD (SeSA_A4259), UniProt B4TPQ6, EC 4.1.2.19
  L-rhamnulose 1-phosphate = (S)-lactaldehyde + dihydroxyacetone phosphate [RHEA:19689]
  Cofactors: Zn(2+)
  Location: Cytoplasm
  Function: Catalyzes the reversible cleavage of L-rhamnulose-1-phosphate to dihydroxyacetone phosphate (DHAP) and L-lactaldehyde.
  Evidence for the pathway: by sequence model
